# hsa-miR-504-5p

Organism: Homo sapiens
Source: miRTarBase
Content: experimentally tested microRNA to target interactions; genes are those of the organism named

Repressed targets with strong evidence (4):
- TFF1 (trefoil factor 1): Flow, Luciferase reporter assay, qRT-PCR, Western blot; PMID 25015107
- TP53 (tumor protein p53): Reporter assay;Western blot;qRT-PCR; PMID 20542001
- DRD1 (dopamine receptor D1): Luciferase reporter assay; PMID 19135651
- VEGFA (vascular endothelial growth factor A): ELISA, Luciferase reporter assay (site TTTAATTAAAGAGTAGGGTTT); PMID 18320040

Tested and not found to be a functional target (4):
- BAX (BCL2 associated X, apoptosis regulator): qRT-PCR; PMID 20542001
- BBC3 (BCL2 binding component 3): qRT-PCR; PMID 20542001
- MDM2 (MDM2 proto-oncogene): Western blot;qRT-PCR; PMID 20542001
- TCEAL1 (transcription elongation factor A like 1): Western blot;qRT-PCR; PMID 20542001

Weak evidence from CLASH, PMID 23622248 (22):
- BRD2 (bromodomain containing 2)
- C11orf58 (chromosome 11 open reading frame 58)
- CENPBD1P (CENPB DNA-binding domain containing 1, pseudogene)
- CNOT8 (CCR4-NOT transcription complex subunit 8)
- FEM1A (fem-1 homolog A)
- H2AC6 (H2A clustered histone 6)
- HNRNPAB (heterogeneous nuclear ribonucleoprotein A/B)
- MIEF1 (mitochondrial elongation factor 1)
- MTFP1 (mitochondrial fission process 1)
- P2RY13 (purinergic receptor P2Y13)
- PDLIM1 (PDZ and LIM domain 1)
- PGAP6 (post-GPI attachment to proteins 6)
- PPIL1 (peptidylprolyl isomerase like 1)
- PSAT1 (phosphoserine aminotransferase 1)
- RABGAP1 (RAB GTPase activating protein 1)
- RAI1 (retinoic acid induced 1)
- RPL10 (ribosomal protein L10)
- SF3B1 (splicing factor 3b subunit 1)
- SRRM2 (serine/arginine repetitive matrix 2)
- TASOR2 (transcription activation suppressor family member 2)
- TXNRD1 (thioredoxin reductase 1)
- ZNF814 (zinc finger protein 814)

Weak evidence from HITS-CLIP, PMID 19536157 (11):
CRY2 GRAP2 KIAA1143 MACROD2 PDE4A PIGR PKDREJ PSME3 SAPCD2 SMIM14 TMED9

Weak evidence from HITS-CLIP, PMID 23313552 (7):
GNL3L, ATP6AP1, PRY2, OSMR, PRY, POLR3D, TRUB2

Weak evidence from HITS-CLIP, PMID 23824327 (10):
CLASP1 COXFA4P1 DARS2 FUT2 JAK3 OPA3 PKD1 POU2F2 SIGLEC9 ZNF445

Weak evidence from PAR-CLIP, HITS-CLIP, PMID 21572407 (1):
BCL2L11

Weak evidence from PAR-CLIP, PMID 20371350 (4):
- ACVR2A (activin A receptor type 2A)
- SERBP1 (SERPINE1 mRNA binding protein 1)
- HOXA13 (homeobox A13)
- TPM4 (tropomyosin 4)

Weak evidence from PAR-CLIP, PMID 21572407 (11):
- ARSK (arylsulfatase family member K)
- CRLF3 (cytokine receptor like factor 3)
- CSRNP3 (cysteine and serine rich nuclear protein 3)
- IER3IP1 (immediate early response 3 interacting protein 1)
- NDUFB5 (NADH:ubiquinone oxidoreductase subunit B5)
- RORA (RAR related orphan receptor A)
- SNX4 (sorting nexin 4)
- TFAP2C (transcription factor AP-2 gamma)
- TMEM101 (transmembrane protein 101)
- TRIM2 (tripartite motif containing 2)
- ZNF223 (zinc finger protein 223)

Weak evidence from PAR-CLIP, PMID 22012620 (6):
- CSNK2A1 (casein kinase 2 alpha 1)
- GSS (glutathione synthetase)
- HMGN2 (high mobility group nucleosomal binding domain 2)
- RAB15 (RAB15, member RAS oncogene family)
- TNFRSF10D (TNF receptor superfamily member 10d)
- ZNF502 (zinc finger protein 502)

Weak evidence from PAR-CLIP, PMID 22100165 (2):
- KBTBD12 (kelch repeat and BTB domain containing 12)
- SFRP1 (secreted frizzled related protein 1)

Weak evidence from PAR-CLIP, PMID 23446348 (4):
ANKRD33B, NR2C2, GPCPD1, HOXB3

Weak evidence from PAR-CLIP, PMID 23592263 (8):
- MAT2A (methionine adenosyltransferase 2A)
- PRRT2 (proline rich transmembrane protein 2)
- TMED5 (transmembrane p24 trafficking protein 5)
- TRIM72 (tripartite motif containing 72)
- ZNF69 (zinc finger protein 69)
- RASL10B (RAS like family 10 member B)
- NANOS1 (nanos C2HC-type zinc finger 1)
- NACC1 (nucleus accumbens associated 1)

Weak evidence from PAR-CLIP, PMID 24398324 (1):
- PLCG2 (phospholipase C gamma 2)

Weak evidence from PAR-CLIP, PMID 26701625 (4):
RHOA, SEMA6B, ZC3H4, CDK16

Weak evidence from PAR-CLIP, PMID 27292025 (5):
NSG2 AGO2 ZNF585A ZNF619 REEP4

Weak evidence from qRT-PCR, PMID 20542001 (3):
GADD45A TP53I3 FAS

Weak evidence from qRT-PCR, PMID 24647829 (1):
CDK6
